# AURKB

Organism: Mus musculus
Source: iPTMnet
Note: the organism is that of the substrates

Substrates (phosphorylation sites) (3):
- Vim (vimentin): S72 (UniProt); PMID 9565595
- Des (desmin): S60 (UniProt); T17 (UniProt); PMID 27565725, 21183079
- Krt5 (keratin 5): T160 (UniProt); PMID 29518391
